A1BG (Homo sapiens): relations recorded in Comparative Toxicogenomics Database
This database curates links between chemicals and genes. Its gene-to-gene pairs are inferred by rule, often only because both genes are linked to the same chemical, so the cited papers may not show a direct effect.

A1BG has its expression controlled by NOG [PMID 27188386].
A1BG has its state changed by ABCG2 [PMID 23896426, 37660740]; ATOX1 [PMID 23896426, 32278528]; ATP7A [PMID 11350187, 14985339, 15467011, 15923132, 21336677, 23345593 and 5 more]; ATP7B [PMID 16549536, 23896426, 24368744, 24522273, 32278528]; CA1 [PMID 23720494, 23896426]; CLDN3 [PMID 23053666, 23896426]; CLDN4 [PMID 23053666, 23896426]; EGF [PMID 1502195, 23896426]; ESR1 [PMID 23896426, 31689473]; GCLC [PMID 23896426]; HSPA1B [PMID 16513158, 23896426]; IFNA1 [PMID 16005709, 23896426]; IFNA13 [PMID 16005709, 23896426]; IFNG [PMID 19306086, 23896426]; IL1A [PMID 1502195, 9278552, 23896426]; IL1B [PMID 1502195, 23896426]; IL6 [PMID 10409724, 15010462, 16513158, 20471814, 21333594, 23896426]; LEP [PMID 10965932, 23896426]; MCOLN1 [PMID 20864526, 23896426]; MIR182 [PMID 22045813, 23896426]; MIR183 [PMID 22045813, 23896426]; MIR96 [PMID 22045813, 23896426]; MT1A [PMID 22995156, 23896426]; MT2A [PMID 20303360, 21328412, 23896426]; MTHFR [PMID 23896426, 24583748].
A1BG has its state changed by NBDY [PMID 23720494, 23896426]; NGB [PMID 19154338, 23896426]; PPCDC [PMID 23720494, 23896426]; PSEN1 [PMID 21239495, 23896426]; SCO1 [PMID 21563821, 23896426]; SCO2 [PMID 21563821, 23345593, 23896426]; SELENBP1 [PMID 23720494, 23896426]; SLC11A2 [PMID 12388109, 19306086, 22562489, 23896426, 28904291]; SLC30A1 [PMID 18615482, 23896426]; SLC30A2 [PMID 17065149, 17126599, 17349999, 19494234, 19496757, 23896426]; SLC30A3 [PMID 17349999, 23896426]; SLC30A5 [PMID 17234632, 23896426]; SLC30A8 [PMID 16984975, 23896426]; SLC31A1 [PMID 23896426, 25594011, 32278528]; SLC31A2 [PMID 23896426, 24522273]; SLC39A1 [PMID 11301334, 12888280, 14525987, 15322118, 17126599, 23896426 and 1 more]; SLC39A14 [PMID 23896426, 28904291]; SLC39A4 [PMID 12801924, 14709598, 15322118, 17126599, 17202136, 23896426]; SLC39A6 [PMID 12839489, 17126599, 18272141, 23896426]; SLC39A8 [PMID 18390834, 22345571, 23896426, 26102734, 34822840]; SLC47A1 [PMID 23896426, 27871888]; SLC47A2 [PMID 23896426, 27871888]; SLC8A1 [PMID 10329968, 23896426]; SMIM1 [PMID 23720494, 23896426]; TNF [PMID 7532385, 16513158, 19306086, 22345571, 23896426].
A1BG has its state changed by TRPM7 [PMID 23896426, 30770447, 32080757]; TRPV5 [PMID 23896426, 23968883]; TRPV6 [PMID 21146870, 23896426, 23968883].
A1BG is affected by 2,3,7,8-tetrachlorodibenzodioxine [PMID 22574217, 28922406]; 4,4'-sulfonyldiphenol [PMID 30616060]; Copper; Mercury [PMID 22030286]; Zinc deficiency; aflatoxin B1 [PMID 22100608, 27153756]; aldehyde [PMID 25014914]; all-trans-retinoic acid [PMID 23724009]; bisphenol A [PMID 25047013]; butanal [PMID 26079696]; cadmium atom; copper(II) sulfate [PMID 19549813]; cyclosporin A [PMID 25562108, 27989131]; dicrotophos [PMID 28302478]; dorsomorphin [PMID 27188386]; entinostat [PMID 27188386]; fluoride salt [PMID 25556215]; mercury dibromide [PMID 26272509, 27188386]; nickel atom; niclosamide [PMID 36318118]; olanzapine [PMID 25821032]; pentanal [PMID 26079696]; phenylmercury acetate [PMID 26272509, 27188386]; propanal [PMID 26079696]; quercetin [PMID 21632981].
A1BG is affected by sunitinib [PMID 31533062]; valproic acid [PMID 17963808, 25979313, 28001369, 29154799].